Reaction: (R)-carnitine (MNXM1105737) + (11Z,14Z)-eicosadienoyl-CoA (MNXM1371294) = (11Z,14Z)-eicosadienoylcarnitine (MNXM1368298) + CoA (MNXM727276)
Mass and charge balanced.
Compounds:
- (R)-carnitine (MNXM1105737; chebi:16347), C7H15NO3, charge 0, SMILES C[N+](C)(C)C[C@H](O)CC(=O)[O-]
- (11Z,14Z)-eicosadienoyl-CoA (MNXM1371294; chebi:76410), C41H66N7O17P3S, charge -4, SMILES CCCCC/C=C\C/C=C\CCCCCCCCCC(=O)SCCNC(=O)CCNC(=O)[C@H](O)C(C)(C)COP(=O)([O-])OP(=O)([O-])OC[C@H]1O[C@@H](N2C=NC3=C2N=CN=C3N)[C@H](O)[C@@H]1OP(=O)([O-])[O-]
- (11Z,14Z)-eicosadienoylcarnitine (MNXM1368298; chebi:73119), C27H49NO4, charge 0, SMILES CCCCC/C=C\C/C=C\CCCCCCCCCC(=O)OC(CC(=O)[O-])C[N+](C)(C)C
- CoA (MNXM727276; chebi:57287), C21H32N7O16P3S, charge -4, SMILES CC(C)(COP(=O)([O-])OP(=O)([O-])OC[C@H]1O[C@@H](N2C=NC3=C2N=CN=C3N)[C@H](O)[C@@H]1OP(=O)([O-])[O-])[C@@H](O)C(=O)NCCC(=O)NCCS

The same reaction in each source database:
- BiGG: Coenzyme A + 11Z,14Z-Eicosadienoylcarnitine = L-Carnitine + Cis,cis-11,14-eicosadienoyl-CoA

Names: Carnitine O-Palmitoyltransferase; Carnitine O-Acetyltransferase

Source identifiers: BiGG HMR_2768, BiGG HMR_2770
MetaNetX MNXR158598
